Equation: 4-sulfobenzoate + NADH + O2 = 3,4-dihydroxybenzoate + sulfite + NAD(+)
Left side:
- 4-sulfobenzoate [4-sulfonatobenzoate(2−)]: CHEBI:20476; formula C7H4O5S, charge -2; SMILES O=C([O-])c1ccc(S(=O)(=O)[O-])cc1
- NADH [NADH(2−)]: CHEBI:57945; formula C21H27N7O14P2, charge -2; SMILES NC(=O)C1=CN([C@@H]2O[C@H](COP(=O)([O-])OP(=O)([O-])OC[C@H]3O[C@@H](n4cnc5c(N)ncnc54)[C@H](O)[C@@H]3O)[C@@H](O)[C@H]2O)C=CC1
- O2 [dioxygen]: CHEBI:15379; formula O2, charge 0; SMILES O=O
Right side:
- 3,4-dihydroxybenzoate: CHEBI:36241; formula C7H5O4, charge -1; SMILES O=C([O-])c1ccc(O)c(O)c1
- sulfite: CHEBI:17359; formula O3S, charge -2; SMILES O=S([O-])[O-]
- NAD(+) [NAD(1−)]: CHEBI:57540; formula C21H26N7O14P2, charge -1; SMILES NC(=O)c1ccc[n+]([C@@H]2O[C@H](COP(=O)([O-])OP(=O)([O-])OC[C@H]3O[C@@H](n4cnc5c(N)ncnc54)[C@H](O)[C@@H]3O)[C@@H](O)[C@H]2O)c1
Reaction SMILES (left to right): O=C([O-])C1=CC=C(S(=O)(=O)[O-])C=C1.NC(=O)C1=CN([C@@H]2O[C@H](COP(=O)([O-])OP(=O)([O-])OC[C@H]3O[C@@H](N4C=NC5=C4N=CN=C5N)[C@H](O)[C@@H]3O)[C@@H](O)[C@H]2O)C=CC1.O=O>>O=C([O-])C1=CC(O)=C(O)C=C1.O=S([O-])[O-].NC(=O)C1=CC=C[N+]([C@@H]2O[C@H](COP(=O)([O-])OP(=O)([O-])OC[C@H]3O[C@@H](N4C=NC5=C4N=CN=C5N)[C@H](O)[C@@H]3O)[C@@H](O)[C@H]2O)=C1
Status: approved, chemically balanced.

Literature: PMID:2012609

Enzyme classification: EC 1.14.12.8, 4-sulfobenzoate 3,4-dioxygenase
Gene Ontology function: GO:0018621 4-sulfobenzoate 3,4-dioxygenase activity
Cross-references: MetaCyc 4-SULFOBENZOATE-34-DIOXYGENASE-RXN; KEGG R01636
Rhea entry RHEA:13937.
